Prostaglandin E2 stimulates B1-integrin expression in hepatocellular carcinoma through the EP1 receptor/PKC/NFKB pathway
Prostaglandin E2 stimulates β1-integrin expression in hepatocellular carcinoma through the EP1 receptor/PKC/NF-κB pathway. Xiaoming Bai, et al. Sci Rep. 2014;4:6538. PMC5377465, F6

Our data showed that the EP1 receptor played a key role in PGE2-mediated hepatocellular carcinoma cell migration. EP1 receptor may upregulate β1-integrin expression to improve cell migration. PKC/NF-κB/FOXC2 signaling pathways were involved in EP1 receptor-mediated β1-integrin expression.

Text mining of the figure suggests these Homo sapiens genes: PRKCA, PRKD3, PRKCI, PRKCG, PRKCH, PRKCB, PRKCD, NFKB1, PRKCE, PTGER1, PRKCQ, PRKCZ, FOXC2
